Glycerophospholipid metabolism in an organism that the file does not name
Subsystem of OptFlux repository model iCyh755, a genome-scale metabolic model of an organism that the file does not name. It holds 5 reactions and 4 genes.
The model file names no subsystems; reactions are grouped by the subsystem or pathway that their identifiers have in BiGG, VMH, KEGG or MetaCyc, so a group may be only a fragment of its pathway.

1. L-2-Lysophosphatidylethanolamine aldehydohydrolase (rxn02450), EC 3.1.1.5
   H2O + L-1-Lysophosphatidylethanolamine ⇌ Carboxylic acid + Glycerophosphoethanolamine  (cytosol)
   Genes: Cyan8802_2699

2. 1-Acyl-sn-glycero-3-phosphocholine acylhydrolase (rxn01983), EC 3.1.1.5
   H2O + 2-Lysolecithin ⇌ H+ + Carboxylic acid + Glycerophosphocholine  (cytosol)
   Genes: Cyan8802_2699

3. sn-Glycero-3-phosphocholine glycerophosphohydrolase (rxn00758), EC 3.1.4.46
   H2O + Glycerophosphocholine → Glycerol-3-phosphate + Choline  (cytosol)
   Genes: Cyan8802_1101 or Cyan8802_4238

4. sn-Glycerol-3-phosphate:NADP+ 2-oxidoreductase (rxn00612), EC 1.1.1.94
   NADP + Glycerol-3-phosphate ⇌ H+ + NADPH + Glycerone-phosphate  (cytosol)
   Genes: Cyan8802_4177

5. sn-Glycero-3-phosphoethanolamine glycerophosphohydrolase (rxn01073), EC 3.1.4.46
   H2O + Glycerophosphoethanolamine → Glycerol-3-phosphate + Aminoethanol  (cytosol)
   Genes: Cyan8802_1101 or Cyan8802_4238

Genes: Cyan8802_4177, Cyan8802_1101, Cyan8802_4238, Cyan8802_2699